Text mining of the figure suggests these Homo sapiens genes: QKI, ADAR, DDX39B, DDX39A, YTHDC1, NXT1, NXF1

Caption: Biogenesis and nuclear export of circRNAs. Pre-mRNA undergoes back-splicing or intron-driven circularisation to generate three main types of circRNAs: exonic circRNAs, exon–intron circRNAs, and intronic circRNAs. Exonic circRNAs are formed by RNA-binding proteins (RBPs), such as QKI and ADAR; exon–intron circRNAs are facilitated by repeat elements; and intronic circRNAs arise from intron-driven circulation involving GU/C-rich sequences. Following formation, circRNAs are exported from the nucleus to the cytoplasm through distinct pathways, including length-dependent transport (DDX39B/DDX39A), epigenetic-dependent transport (YTHDC1), and NXF1/NXT1-dependent transport. Created in BioRender. Ling, K. (2025) https://BioRender.com/etqc9ej
Paper: Biogenesis and function of circular RNAs and their implications in the Down syndrome brain. Shahidee Zainal Abidin, et al. Front Genet. 2025 Nov 27;16(NA). PMC12694936, F1
Pathway figure: Biogenesis and nuclear export of circRNAs
